MNXR185927: versatile peroxidase

Reaction: hydroquinone (MNXM376) + H2O2 (MNXM732620) = 1,4-benzoquinone (MNXM740100) + 2 H2O (WATER)
Mass and charge balanced.
Compounds:
- hydroquinone (MNXM376; chebi:17594), C6H6O2, charge 0, SMILES OC1=CC=C(O)C=C1
- H2O2 (MNXM732620; chebi:16240), H2O2, charge 0, SMILES [H]OO[H]
- 1,4-benzoquinone (MNXM740100; chebi:16509), C6H4O2, charge 0, SMILES O=C1C=CC(=O)C=C1
- H2O (WATER; mnx:WATER), H2O, charge 0, SMILES [H]O[H]
EC numbers: 1.11.1; 1.11.1.16 (versatile peroxidase)

The same reaction in each source database:
- MetaCyc RXN-19775: hydroquinone + hydrogen peroxide <=> 1,4-benzoquinone + 2 H2O
- SABIO-RK 14801: H2O2 + Hydroquinone = 2 H2O + 1,4-Benzoquinone
- ModelSEED rxn44770: H2O2 + Quinol = 2 H2O + Chinone
